Organism: Mus musculus

Ligands in cell-cell communication lists:
1. Iodide: listed by MEBOCOST; metabolite transporter

Receptor: Slc5a8
Protein name: Sodium-coupled monocarboxylate transporter 1